VENTXP7 (Homo sapiens): relations recorded in Comparative Toxicogenomics Database

VENTXP7 is affected by 4,4'-sulfonyldiphenol [PMID 31601247]; Arsenic [PMID 25304211]; benzo[a]pyrene [PMID 27901495]; valproic acid [PMID 29154799].